RHEA:77019: 2-aminocyclohexanol + NAD(+) + H2O = 2-hydroxycyclohexan-1-one + NH4(+) + NADH + H(+)

Left side:
- 2-aminocyclohexanol [2-aminocyclohexan-1-ol(1+)]: CHEBI:195500; formula C6H14NO, charge 1; SMILES [NH3+]C1CCCCC1O
- NAD(+) [NAD(1−)]: CHEBI:57540; formula C21H26N7O14P2, charge -1; SMILES NC(=O)c1ccc[n+]([C@@H]2O[C@H](COP(=O)([O-])OP(=O)([O-])OC[C@H]3O[C@@H](n4cnc5c(N)ncnc54)[C@H](O)[C@@H]3O)[C@@H](O)[C@H]2O)c1
- H2O [water]: CHEBI:15377; formula H2O, charge 0; SMILES O
Right side:
- 2-hydroxycyclohexan-1-one: CHEBI:17878; formula C6H10O2, charge 0; SMILES O=C1CCCCC1O
- NH4(+) [ammonium]: CHEBI:28938; formula H4N, charge 1; SMILES [NH4+]
- NADH [NADH(2−)]: CHEBI:57945; formula C21H27N7O14P2, charge -2; SMILES NC(=O)C1=CN([C@@H]2O[C@H](COP(=O)([O-])OP(=O)([O-])OC[C@H]3O[C@@H](n4cnc5c(N)ncnc54)[C@H](O)[C@@H]3O)[C@@H](O)[C@H]2O)C=CC1
- H(+) [hydron]: CHEBI:15378; formula H, charge 1; SMILES [H+]
Reaction SMILES (left to right): [NH3+]C1CCCCC1O.NC(=O)C1=CC=C[N+]([C@@H]2O[C@H](COP(=O)([O-])OP(=O)([O-])OC[C@H]3O[C@@H](N4C=NC5=C4N=CN=C5N)[C@H](O)[C@@H]3O)[C@@H](O)[C@H]2O)=C1.[H]O[H]>>O=C1CCCCC1O.[H][N+]([H])([H])[H].NC(=O)C1=CN([C@@H]2O[C@H](COP(=O)([O-])OP(=O)([O-])OC[C@H]3O[C@@H](N4C=NC5=C4N=CN=C5N)[C@H](O)[C@@H]3O)[C@@H](O)[C@H]2O)C=CC1.[H+]
Status: approved, chemically balanced.
Comment: Published in: Itoh, N., Yachi, C. and Kudome, T. Determining a novel NAD+-dependent amine dehydrogenase with a broad substrate range from Streptomyces virginiae IFO 12827: purification and characterization. Journal of Molecular Catalysis B: Enzymatic 10 (2000) 281–290. DOI:10.1016/S1381-1177(00)00111-9

Enzymes curated in Swiss-Prot (1 proteins, 1 organisms):
- Streptomyces virginiae (Streptomyces cinnamonensis): ADK75_29445, Amine dehydrogenase (A0A0L8M630; experimental)
